Curated chemical-gene interactions, Comparative Toxicogenomics Database
Organism: Rattus norvegicus

Effects on cell and tissue processes:
- the compound inhibits the reaction [[Ascorbic Acid co-treated with [Adenosine Diphosphate co-treated with ferric chloride]] results in increased membrane lipid catabolic process], in Microsomes, Liver (PMID 9303565)
- the compound inhibits the reaction [tert-Butylhydroperoxide results in increased membrane lipid catabolic process], in Microsomes, Liver (PMID 9303565)

Compound: 4-hydroxytoremifene (MeSH C062262)
